Organism: Homo sapiens

Regulation collected from pathway and interaction resources:
1. AR (Androgen receptor) regulates transcription of [this gene product] [HTRIdb; PMID 20610535]
2. FOXP3 (Forkhead box protein P3) regulates transcription of [this gene product] [HTRIdb; PMID 20554955]
3. Binding partners, no direction known: ACTB [HINT, InnateDB, IntAct; PMID 25910212, 33961781, 35271311, 25416956]; ACTG1 [HINT, HPRD, HuRI, InnateDB, IntAct; PMID 25910212, 35271311, 8761950, 25416956, 32296183]; CAP1 [HINT, HPRD, Lit-BM-17, MPPI, SPIKE; PMID 33961781, 8761950, 16189514]; [this gene product] [HuRI, IntAct; PMID 25416956, 32296183]; PRPF40A [HPRD, SPIKE; PMID 15231748, 16713569]; YWHAE [SPIKE; PMID 20936779]

Intercellular roles and location: intracellular, plasma membrane

Target: CAP2
Identifier: P40123
Protein name: Adenylyl cyclase-associated protein 2